Pathway figure: Crosstalk of FGF10 during pancreatic cancer
Paper: Fibroblast Growth Factor 10 in Pancreas Development and Pancreatic Cancer. Rodrick Ndlovu, et al. Front Genet. 2018;9:482. PMC6219204, F2
Candidate Homo sapiens genes, from OCR of the figure and alias matching: FGF10, FGF7, KRAS, EGFR, NFATC1, SOX9, ADM

Caption: Crosstalk of FGF10 during pancreatic cancer. Interactions of FGF10 with TGF-β pathway promote EMT and cancer cell invasion. The positive feedback loops between FGF10-SOX9, KRAS/NF-κB-SOX9, and ERBB-SOX9, respectively, are enhanced under inflammatory condition, which contributes to PDAC initiation and progression.
